OptFlux repository model iAK692: Exopolysaccharide transport
Organism: an organism that the file does not name
2 reactions.

- exopolysaccharide [cytosol] → exopolysaccharide [extra_organism]. EPStex, no gene assigned.
Boundary reactions, extra_organism, leaves the system: exopolysaccharide.